Pathway: riboflavin biosynthesis
Organism: Burkholderia cenocepacia (strain ATCC BAA-245 / DSM 16553 / LMG 16656 / NCTC 13227 / J2315 / CF5610) (Burkholderia cepacia (strain J2315))

Class: Cofactor biosynthesis

Sub-pathway: riboflavin from 2-hydroxy-3-oxobutyl phosphate and 5-amino-6-(D-ribitylamino)uracil
Step 1 of 2: 6,7-dimethyl-8-ribityllumazine synthase, gene ribH (BceJ2315_30000), UniProt B4EBT8, EC 2.5.1.78
  (2S)-2-hydroxy-3-oxobutyl phosphate + 5-amino-6-(D-ribitylamino)uracil = 6,7-dimethyl-8-(1-D-ribityl)lumazine + phosphate + 2 H2O + H(+) [RHEA:26152]
  Function: Catalyzes the formation of 6,7-dimethyl-8-ribityllumazine by condensation of 5-amino-6-(D-ribitylamino)uracil with 3,4-dihydroxy-2-butanone 4-phosphate. This is the penultimate step in the biosynthesis of riboflavin.
  Evidence for the pathway: by sequence model
